Reaction: NADP+ + 5,6,8,14-Tetradehydro-3,6-dimethoxy-17-methyl-morphinan-4,7-diol <-> H+ + NADPH + Salutaridine (SABIO-RK)
Pathways: Biosynthesis of secondary metabolites; Isoquinoline alkaloid biosynthesis; Metabolic pathways
KEGG Reaction: R04697